Reaction: 3-Hydroxy Trans5,8Tetradecadienoyl Coenzyme A (MNXM744446) [side 1] = 3-Hydroxy Trans5,8Tetradecadienoyl Coenzyme A (MNXM744446) [side 2]
Mass and charge balanced. Transport between compartments.
Compounds:
- 3-Hydroxy Trans5,8Tetradecadienoyl Coenzyme A (MNXM744446; biggM:3ttetddcoa), C35H54N7O18P3S, charge -4, SMILES CCCCC/C=C/C/C=C/CC(O)CC(=O)SCCNC(=O)CCNC(=O)[C@H](O)C(C)(C)COP(=O)([O-])OP(=O)([O-])OC[C@H]1O[C@@H](N2C=NC3=C2N=CN=C3N)[C@H](O)[C@@H]1OP(=O)([O-])[O-]

The same reaction in each source database:
- BiGG: 3-Hydroxy Trans5,8Tetradecadienoyl Coenzyme A [cytosol] = 3-Hydroxy Trans5,8Tetradecadienoyl Coenzyme A [mitochondrion]

Names: Transport of 3-Hydroxytetradeca Dienoyl Coenzyme A from Mitochondria into Cytosol

Source identifiers: BiGG C142ACBP
MetaNetX MNXR154983
